Pathway Studio diagram of common regulators of differentially expressed genes
Drinking-Water Arsenic Exposure Modulates Gene Expression in Human Lymphocytes from a U.S. Population. Angeline S. Andrew, et al. Environ Health Perspect. 2008 Apr;116(4):524-531. PMC2290973, F2

Pathway Studio diagram of common regulators of differentially expressed genes. Genes with statistically significant expression differences were queried against the Pathway Studio ResNet 5.0 database to identify common regulators. Biological relationships are represented by red arrows for positive effects and green arrows for negative effects. Genes are represented by colored shapes: those with increased expression with high arsenic exposure are shown in red; those with decreased expression in response to high arsenic exposure are shown in green. Other genes that are directly involved in the pathway, but were not significantly modified at the gene expression level by arsenic exposure status, are shown in gray.

Automatic matches of the figure's words to Homo sapiens gene names (unchecked): PLG, NCAM1, ICAM1, F2R, KDR, RAC2, CDC42, SAG, TP53, SOS1, STAT2, TAL1, EP300, SMAD3, MEF2C
